CPSF1: pathway-derived functional interactions
Reactome functional interaction network. Organism: Homo sapiens.

CPSF1 is acted on by [activation, same complex, shared input] CSTF2, CSTF3.
CPSF1 is acted on by [activation] AAAS, NDC1, NUP107, NUP133, NUP153, NUP155, NUP160, NUP188, NUP205, NUP210, NUP214, NUP35, NUP37, NUP42, NUP43, NUP50, NUP54, NUP58, NUP62, NUP85, NUP88, NUP93, NUP98, POM121, POM121C, RAE1, RANBP2, SEC13, SEH1L, TPR.
CPSF1 is acted on by [catalysis, same complex, shared input] CLP1, CPSF6, CPSF7, NUDT21, PCF11.
CPSF1 is functionally linked, without direction, to [same complex, shared input] ALYREF, CHTOP, CSTF1, CSTF2T, DDX39A, DDX39B, NCBP1, NCBP2, PABPN1, PAPOLA, POLDIP3, SARNP, THOC1, THOC2, THOC3, THOC5, THOC6, THOC7, ZC3H11A.
CPSF1 is functionally linked, without direction, to [same complex] AQR, BCAS2, BUD31, CASC3, CCAR1, CD2BP2, CDC40, CDC5L, CHERP, CPSF2, CPSF3, CPSF4, CRNKL1, CTNNBL1, CWC15, CWC22, CWC25, CWC27, DDX23, DDX42, DDX46, DDX5, DHX15, DHX16, DHX38, DHX9, DNAJC8, EFTUD2, EIF4A3, ELAVL1, ELAVL2, FIP1L1, FUS, GPKOW, GTF2F1, GTF2F2, HNRNPA0, HNRNPA1, HNRNPA2B1, HNRNPA3, HNRNPC, HNRNPD, HNRNPF, HNRNPH1, HNRNPH2, HNRNPK, HNRNPL, HNRNPM, HNRNPR, HNRNPU, HNRNPUL1, HSPA8, ISY1, MAGOH, MAGOHB, PCBP1, PCBP2, PHF5A, PLRG1, POLR2A, POLR2B, POLR2C, POLR2D, POLR2E, POLR2F, POLR2G, POLR2H, POLR2I, POLR2J, POLR2K, POLR2L, PPIE, PPIL1, PQBP1, PRCC, PRPF19, PRPF6, PRPF8, PTBP1, PUF60, RBM17, RBM22, RBM5, RBM8A, RBMX, RNPS1, SF3A1, SF3A2, SF3A3, SF3B1, SF3B2, SF3B3, SF3B4, SF3B5, SF3B6, SLU7, SMNDC1, SNRNP200, SNRNP40, SNRPA1, SNRPB, SNRPB2, SNRPD1, SNRPD2, SNRPD3, SNRPE, SNRPF, SNRPG, SNRPN, SNW1, SRRM1, SRRM2, SRRT, SRSF1, SRSF11, SRSF2, SRSF3, SRSF4, SRSF5, SRSF6, SRSF7, SRSF9, SUGP1, SYMPK, TSEN15, TSEN2, TSEN34, TSEN54, TXNL4A, U2AF1, U2AF1L4, U2AF2, U2SURP, UPF3B, WBP11, WDR33, XAB2, YBX1.
CPSF1 is functionally linked, without direction, to [shared input] NXF1.